KNK 437
Homo sapiens, Comparative Toxicogenomics Database, MeSH C410027

KNK 437 results in increased expression of protein:
- APAF1 (PMID 19913524)

KNK 437 results in increased activity of protein:
- CASP3 (PMID 19913524)

KNK 437 results in decreased activity of protein:
- HSF1 (PMID 23874968)

Interactions in context:
- Scorpion Venoms results in increased susceptibility to [KNK 437 results in increased expression of APAF1 protein] (PMID 19913524)
- KNK 437 promotes the reaction [Arsenic Trioxide results in increased phosphorylation of BUB1B protein] (PMID 19371599)
- KNK 437 promotes the reaction [Arsenic Trioxide results in increased cleavage of CASP3 protein] (PMID 20724260)
- Scorpion Venoms results in increased susceptibility to [KNK 437 results in increased activity of CASP3 protein] (PMID 19913524)
- KNK 437 promotes the reaction [Arsenic Trioxide results in increased cleavage of CASP9 protein] (PMID 19371599)
- KNK 437 inhibits the reaction [Arsenic Trioxide results in increased expression of DNAJB1 protein] (PMID 20724260)
- KNK 437 inhibits the reaction [Arsenic Trioxide results in increased expression of HSPA1A protein] (PMID 20724260)
- KNK 437 promotes the reaction [Arsenic Trioxide results in increased cleavage of PARP1 protein] (PMID 19371599)
- KNK 437 promotes the reaction [Arsenic Trioxide results in increased expression of PTTG1 protein] (PMID 19371599)
